Colonic mucosa
Organism: Homo sapiens
Source: UniProt tissue, tissue

Members (7):
- CCKBR, DDR1, DMTF1, GAL3ST2, PARP9, PLP2, PSMB7